iHN637: Folate Biosynthesis
Organism: Clostridium ljungdahlii DSM 13528
5 reactions and 3 genes.

1. Geranyltranstransferase (GRTT), EC 2.5.1.10
   Geranyl diphosphate + Isopentenyl diphosphate → Farnesyl diphosphate + Diphosphate  (cytosol)
   Genes: CLJU_RS05465

2. Farnesyltranstransferase (FRTT), EC 2.5.1.29
   Farnesyl diphosphate + Isopentenyl diphosphate → Geranylgeranyl diphosphate + Diphosphate  (cytosol)
   Genes: CLJU_RS05465

3. Dihydroneopterin aldolase (DHNPA_1)
   Dihydroneopterin → 2 Amino 4 hydroxy 6 hydroxymethyl 7 8 dihydropteridine + Glycolaldehyde  (cytosol)
   Genes: CLJU_RS03130

4. Dihydropteroate synthase (DHPS)
   2 Amino 4 hydroxy 6 hydroxymethyl 7 8 dihydropteridine + 4-Aminobenzoate → Dihydropteroate + H2O  (cytosol)
   Genes: CLJU_RS03115

5. Dihydropteroate synthase (DHPS2), EC 2.5.1.15
   4-Aminobenzoate + 6-hydroxymethyl-dihydropterin pyrophosphate → Dihydropteroate + Diphosphate  (cytosol)
   Genes: CLJU_RS03115